Automatic matches of the figure's words to Homo sapiens gene names (unchecked): GSK3B, HMGB1, IL1B, ACHE

Caption: HMGB1/RAGE and HMGB1/TLR4 signaling pathways in AD: HMGB1 can interact with extracellular Aβ peptides and decrease Aβ deposition by inhibiting Aβ clearance by microglia, as well as increasing β- and γ-secretase activity. RAGE enhances production of Aβ, abnormal Tau hyperphosphorylation, and NFTs formation. HMGB1/RAGE and HMGB1/TLR4 signaling induce neuroinflammation by activating the NF-κB pathway, increasing production of pro-inflammatory cytokines including TNF-α, IL-6, and IL-1β, activating microglia and astrocytes in a reactive and inflammatory state, and thus aggravating the AD pathogenesis through a vicious cycle of inflammation and oxidative damage. RAGE/CaMKK-β-AMPK, the RAGE/ERK1/2, RAGE/GSK-3β, and RAGE/NF-κB pathways have been involved in the regulation of abnormal Tau hyperphosphorylation and Aβ pathology. RAGE signaling has been also implicated in synaptic dysfunction, reduced AChE activity, and neurodegeneration. However, activation of RAGE/NF-κB pathway by HMGB1 in adult NPCs promotes neuronal differentiation and formation of new neurons, leading to increased adult neurogenesis. In addition, HMGB1 may play dual roles in AD pathogenesis, since it can also contribute to reparative mechanisms in the AD brain. AD, Alzheimer’s disease; HMGB1, High mobility group box 1; RAGE, Receptor for advanced glycation end products; TLR4, Toll-like receptor 4; Aβ, Amyloid beta; NFTs, Neurofibrillary tangles; CaMKK-β,Ca2+/calmodulin-dependent protein kinase kinase-β; ERK1/2, Extracellular signal regulated kinase ½; NPCs, Neural progenitor cells; IL, Interleukin; NF-κβ, Nuclear factor κ light chain enhancer of activated β cells; TNF-α, Tumor necrosis factor-α.
Paper: Impact of HMGB1, RAGE, and TLR4 in Alzheimer’s Disease (AD): From Risk Factors to Therapeutic Targeting. Yam Nath Paudel, et al. Cells. 2020 Feb;9(2):383. PMC7072620, F1
Pathway figure: HMGB1/RAGE and HMGB1/TLR4 signaling pathways in AD: HMGB1 can interact with extracellular AB peptides and decrease AB deposition by inhibiting AB clearance by microglia, as well as increasing Beta- and Gamma-secretase activity
